RHEA:70091: o-quinone methide + ethanol = hydroxyclavatol ethyl ether

Participants:
- o-quinone methide [ortho-quinone methide]: CHEBI:188927; formula C10H10O3, charge 0; SMILES C=C1C(=O)C(C)=CC(C(C)=O)=C1O
- ethanol: CHEBI:16236; formula C2H6O, charge 0; SMILES CCO
- hydroxyclavatol ethyl ether: CHEBI:188929; formula C12H16O4, charge 0; SMILES CCOCc1c(O)c(C)cc(C(C)=O)c1O
Reaction SMILES (left to right): C=C1C(=O)C(C)=CC(C(C)=O)=C1O.CCO>>CCOCC1=C(O)C(C)=CC(C(C)=O)=C1O
Status: approved, chemically balanced.
Comment: This reaction can occur spontaneously.

Literature: PMID:30811183
